MNXR196770: reaction in the MetaNetX namespace

Reaction: 5-dehydro-L-gluconate = 2,4-didehydro-inositol + H2O
Mass and charge balanced.
Compounds:
- 5-dehydro-L-gluconate (MNXM114460; chebi:137108), C6H9O7, charge -1, SMILES O=C([O-])[C@@H](O)[C@H](O)[C@@H](O)C(=O)CO
- 2,4-didehydro-inositol (MNXM1368217; seedM:cpd32543), C6H7O6, charge -1, SMILES O=C1C(O)=C([O-])[C@@H](O)[C@H](O)[C@H]1O
- H2O (WATER; mnx:WATER), H2O, charge 0, SMILES [H]O[H]

The same reaction in each source database:
- ModelSEED rxn45210: H2O + 2,4-didehydro-inositol = H+ + 5-dehydro-L-gluconate
